# ubiquilin-like protein
KEGG ortholog K22254
Symbol: UBQLNL

## Genes in model organisms
  Homo sapiens (human): UBQLNL
  Mus musculus (house mouse): Ubqlnl, Ubqln5
  Rattus norvegicus (rat): Ubqlnl, Ubqln5
